NrdR regulon
Vibrio salmonicida LFI1238, RegPrecise 3

Biological process: Deoxyribonucleotide biosynthesis
Effector: Deoxyribonucleotides
Regulator family: NrdR
Regulator locus tag: VSAL_I0921
Regulog: NrdR - Vibrionales
Regulator type: Transcription factor
Regulation mode: repressor
Size: 4 genes in 2 operons
Method: comparative genomics reconstruction; positions are relative to the first gene's start codon

Regulated operons:
Operon nrdD-nrdG
  Sites: ACACCACATCTTGTGT at -58 (score 5); ACCCACTATTTAGTAT at -27 (score 4.7)
  nrdD (VSAL_II0791): Ribonucleotide reductase of class III (anaerobic), large subunit (EC 1.17.4.2)
  nrdG (VSAL_II0790): Ribonucleotide reductase of class III (anaerobic), activating protein (EC 1.97.1.4)
Operon nrdA-nrdB
  Sites: AATCACTATCTTGTAT at -153 (score 4.2); CCCCTATATGTAGTGT at -122 (score 5.5)
  nrdA (VSAL_I1769): Ribonucleotide reductase of class Ia (aerobic), alpha subunit (EC 1.17.4.1)
  nrdB (VSAL_I1770): Ribonucleotide reductase of class Ia (aerobic), beta subunit (EC 1.17.4.1)
